Reaction: S-Adenosyl-L-methionine + S-trans-Geranyl-Leu-Ala-Arg-Tyr-Lys-Cys <-> S-Adenosyl-L-homocysteine + S-trans-Geranyl-Leu-Ala-Arg-Tyr-Lys-Cys methyl ester (SABIO-RK)
MetaNetX Reaction: MNXR131131

Rattus norvegicus: protein-S-isoprenylcysteine O-methyltransferase (EC 2.1.1.100).
  - S-trans-Geranyl-Leu-Ala-Arg-Tyr-Lys-Cys + S-Adenosyl-L-methionine => S-trans-Geranyl-Leu-Ala-Arg-Tyr-Lys-Cys methyl ester + S-Adenosyl-L-homocysteine; pH 7.6, 37 °C; concentration(S-trans-Geranyl-Leu-Ala-Arg-Tyr-Lys-Cys) 0 to 0.00029 M, Vmax 4.233e-10 mol s^-1 g^-1, concentration(S-Adenosyl-L-methionine) 1e-05 M, Km(S-trans-Geranyl-Leu-Ala-Arg-Tyr-Lys-Cys) 0.000389 M, concentration(unknown compound) 2.1 mg/ml
Also curated for: Rattus norvegicus EC 2.1.1.100 protein-S-isoprenylcysteine O-methyltransferase (PMID 2398053).